Nucleotide-binding domain, leucine rich repeat containing receptor (NLR) signaling pathways

Organism: Homo sapiens
Source: Reactome R-HSA-168643; GO: nucleotide-binding domain, leucine rich repeat containing receptor signaling pathway (GO:0035872)

The innate immune system is the first line of defense against invading microorganisms, a broad specificity response characterized by the recruitment and activation of phagocytes and the release of anti-bacterial peptides. The receptors involved recognize conserved molecules present in microbes called pathogen-associated molecular patterns (PAMPs), and/or molecules that are produced as a result of tissue injury, the damage associated molecular pattern molecules (DAMPs). PAMPs are essential to the pathogen and therefore unlikely to vary. Examples are lipopolysaccharide (LPS), peptidoglycans (PGNs) and viral RNA. DAMPs include intracellular proteins, such as heat-shock proteins and extracellular matrix proteins released by tissue injury, such as hyaluronan fragments. Non-protein DAMPs include ATP, uric acid, heparin sulfate and dsDNA. The receptors for these factors are referred to collectively as pathogen- or pattern-recognition receptors (PRRs). The best studied of these are the membrane-associated Toll-like receptor family. Less well studied but more numerous are the intracellular nucleotide-binding domain, leucine rich repeat containing receptors (NLRs) also called nucleotide binding oligomerization domain (NOD)-like receptors, a family with over 20 members in humans and over 30 in mice. These recognise PAMPs/DAMPs from phagocytosed microorganisms or from intracellular infections (Kobayashi et al. 2003, Proell et al. 2008, Wilmanski et al. 2008). Some NLRs are involved in process unrelated to pathogen detection such as tissue homeostasis, apoptosis, graft-versus-host disease and early development (Kufer & Sansonetti 2011).
Structurally NLRs can be subdivided into the caspase-recruitment domain (CARD)-containing NLRCs (NODs) and the pyrin domain (PYD)-containing NLRPs (NALPs), plus outliers including ice protease (caspase-1) activating factor (IPAF) (Martinon & Tschopp, 2005). In practical terms, NLRs can be divided into the relatively well characterized NOD1/2 which signal via RIP2 primarily to NFkappaB, and the remainder, some of which participate in macromolecular structures called Inflammasomes that activate caspases. Mutations in several members of the NLR protein family have been linked to inflammatory diseases, suggesting these molecules play important roles in maintaining host-pathogen interactions and inflammatory responses.
Most NLRs have a tripartite structure consisting of a variable amino-terminal domain, a central nucleotide-binding oligomerization domain (NOD or NACHT) that is believed to mediate the formation of self oligomers, and a carboxy-terminal leucine-rich repeat (LRR) that detects PAMPs/DAMPs. In most cases the amino-terminal domain includes protein-interaction modules, such as CARD or PYD, some harbour baculovirus inhibitor repeat (BIR) or other domains. For most characterised NLRs these domains have been attributed to downstream signaling
Under resting conditions, NLRs are thought to be present in an autorepressed form, with the LRR folded back onto the NACHT domain preventing oligomerization. Accessory proteins may help maintain the inactive state. PAMP/DAMP exposure is thought to triggers conformational changes that expose the NACHT domain enabling oligomerization and recruitment of effectors, though it should be noted that due to the lack of availability of structural data, the mechanistic details of NLR activation remain largely elusive.
New terminology for NOD-like receptors was adopted by the Human Genome Organization (HUGO) in 2008 to standardize the nomenclature of NLRs. The acronym NLR, once standing for NOD-like receptor, now is an abbreviation of 'nucleotide-binding domain, leucine-rich repeat containing' protein. The term NOD-like receptor is officially outdated and replaced by NLRC where the C refers to the CARD domain. However the official gene symbols for NOD1 and NOD2 still contain NOD and this general term is still widely used.
References, PMID: 17875812, 18446235, 15967716, 18928408, 21245903, 12830145

Part of: Innate Immune System
Sub-pathways:
- Inflammasomes
- NOD1/2 Signaling Pathway

Members (sub-pathways included) (52): AAMP, AIM2, APP, BCL2, BCL2L1, BIRC2, BIRC3, CARD9, CASP1, CASP2, CASP4, CASP8, CASP9, CHUK, CYLD, HMOX1, HSP90AB1, IKBKB, IKBKG, IRAK1, IRAK2, ITCH, MAP2K6, MAP3K7, MAPK11, MAPK12, MAPK13, MAPK14, MEFV, NFKB1, NFKB2, NLRC4, NLRP1, NLRP3, NOD1, NOD2, P2RX7, PANX1, PSTPIP1, PYCARD, RELA, RIPK2, SUGT1, TAB1, TAB2, TAB3, TNFAIP3, TRAF6, TXN, TXNIP, UBE2N, UBE2V1
Salmonella enterica subsp. enterica serovar Typhimurium str. LT2 genes: fliC, fljB, prgJ
Staphylococcus aureus genes: hly
Severe acute respiratory syndrome coronavirus 2 genes: N